# ARX (aristaless related homeobox)

Organism: Homo sapiens
Source: TRRUST v2
Content: regulatory links found by sentence-based text mining and checked by hand

Targets, direction not stated (4):
- KDM5C (lysine demethylase 5C): PMID 23246292
- LMO1 (LIM domain only 1): PMID 23771350
- PAX4 (paired box 4): PMID 23771350
- SHOX2 (SHOX homeobox 2): PMID 23771350
